EC 3.1.26.3: ribonuclease III (part 2 of 2)

Reaction catalysed:
- Endonucleolytic cleavage to 5'-phosphomonoester
Other names: ribonuclease 3; RNase III
Comments:
- An endoribonuclease that cleaves double-stranded RNA molecules.
- The cleavage can be either a single-stranded nick or double-stranded break in the RNA, depending in part upon the degree of base-pairing in the region of the cleavage site.
- Specificity is conferred by negative determinants, i.e., the presence of certain Watson-Crick base-pairs at specific positions that strongly inhibit cleavage.
- RNase III is involved in both rRNA processing and mRNA processing and decay.
Class: Hydrolases (EC 3.-.-.-) > Acting on ester bonds (EC 3.1.-.-) > Endoribonucleases producing 5'-phosphomonoesters (EC 3.1.26.-)
Cofactors recorded on its proteins: Mg(2+) (512), Mn(2+) (14), ATP (1)

- Listeria welshimeri serovar 6b (strain ATCC 35897 / DSM 20650 / CCUG 15529 / CIP 8149 / NCTC 11857 / SLCC 5334 / V8): rnc (A0AJR0)
- Magnetococcus marinus (strain ATCC BAA-1437 / JCM 17883 / MC-1): rnc (A0L633)
- Mannheimia succiniciproducens (strain KCTC 0769BP / MBEL55E): rnc (Q65VN5)
- Marinomonas sp. (strain MWYL1): rnc (A6VUP6)
- Mesoplasma florum (strain ATCC 33453 / NBRC 100688 / NCTC 11704 / L1) (Acholeplasma florum): rnc (Q6F1N5)
- Mesorhizobium japonicum (strain LMG 29417 / CECT 9101 / MAFF 303099) (Mesorhizobium loti (strain MAFF 303099)): rnc (Q985A6)
- Methylocella silvestris (strain DSM 15510 / CIP 108128 / LMG 27833 / NCIMB 13906 / BL2): rnc (B8EK13)
- Methylococcus capsulatus (strain ATCC 33009 / NCIMB 11132 / Bath): rnc (Q608M7)
- Moorella thermoacetica (strain ATCC 39073 / JCM 9320): rnc (Q2RJX2)
- Mus musculus (Mouse): Dicer1 (Q8R418), Drosha (Q5HZJ0)
- Mycobacterium bovis (strain ATCC BAA-935 / AF2122/97): rnc (P66667)
- Mycobacterium leprae (strain TN): rnc (O69469)
- Mycobacterium tuberculosis (strain ATCC 25618 / H37Rv): rnc (P9WH03)
- Mycobacterium tuberculosis (strain CDC 1551 / Oshkosh): rnc (P9WH02)
- Mycolicibacterium paratuberculosis (strain ATCC BAA-968 / K-10) (Mycobacterium paratuberculosis): rnc (Q73VL8)
- Mycolicibacterium smegmatis (strain ATCC 700084 / mc(2)155) (Mycobacterium smegmatis): rnc (A0QV20)
- Mycoplasma capricolum subsp. capricolum (strain California kid / ATCC 27343 / NCTC 10154): rnc (Q2SRZ8)
- Mycoplasma mobile (strain ATCC 43663 / 163K / NCTC 11711) (Mesomycoplasma mobile): rnc (Q6KHN3)
- Mycoplasma mycoides subsp. mycoides SC (strain CCUG 32753 / NCTC 10114 / PG1): rnc (Q6MTC9)
- Mycoplasmoides gallisepticum (strain F) (Mycoplasma gallisepticum): rnc (D3FI09)
- Mycoplasmoides gallisepticum (strain R(high / passage 156)) (Mycoplasma gallisepticum): rnc (D3FH24)
- Mycoplasmoides gallisepticum (strain R(low / passage 15 / clone 2)) (Mycoplasma gallisepticum): rnc (Q7NAZ2)
- Mycoplasmoides genitalium (strain ATCC 33530 / DSM 19775 / NCTC 10195 / G37) (Mycoplasma genitalium): rnc (P47607)
- Mycoplasmoides pneumoniae (strain ATCC 15531 / DSM 23978 / CIP 103766 / NBRC 14401 / NCTC 10119 / FH) (Mycoplasma pneumoniae): rnc (E1QCT1)
- Mycoplasmoides pneumoniae (strain ATCC 29342 / M129 / Subtype 1) (Mycoplasma pneumoniae): rnc (P75233)
- Mycoplasmopsis synoviae (strain 53) (Mycoplasma synoviae): rnc (Q4A589)
- Myxococcus xanthus (strain DK1622): rnc (Q1D5X9)
- Natranaerobius thermophilus (strain ATCC BAA-1301 / DSM 18059 / JW/NM-WN-LF): rnc (B2A2N1)
- Neisseria gonorrhoeae (strain ATCC 700825 / FA 1090): rnc (Q5F9X7)
- Neisseria gonorrhoeae (strain NCCP11945): rnc (B4RJT7)
- Neisseria meningitidis serogroup A / serotype 4A (strain DSM 15465 / Z2491): rnc (Q9JVD3)
- Neisseria meningitidis serogroup B (strain ATCC BAA-335 / MC58): rnc (Q9K0C8)
- Neisseria meningitidis serogroup C (strain 8013): rnc (C9X0M5)
- Nitratidesulfovibrio vulgaris (strain ATCC 29579 / DSM 644 / CCUG 34227 / NCIMB 8303 / VKM B-1760 / Hildenborough) (Desulfovibrio vulgaris): rnc (Q72C44)
- Nitratidesulfovibrio vulgaris (strain DSM 19637 / Miyazaki F) (Desulfovibrio vulgaris): rnc (B8DPB3)
- Nitratiruptor sp. (strain SB155-2): rnc (A6Q1H0)
- Nitrobacter winogradskyi (strain ATCC 25391 / DSM 10237 / CIP 104748 / NCIMB 11846 / Nb-255): rnc (Q3SRB3)
- Nitrosococcus oceani (strain ATCC 19707 / BCRC 17464 / JCM 30415 / NCIMB 11848 / C-107): rnc (Q3J8D5)
- Nitrosomonas europaea (strain ATCC 19718 / CIP 103999 / KCTC 2705 / NBRC 14298): rnc (Q820I0)
- Nitrosomonas eutropha (strain DSM 101675 / C91 / Nm57): rnc (Q0AF70)
- Nocardia farcinica (strain IFM 10152): rnc (Q5YS08)
- Nostoc sp. (strain PCC 7120 / SAG 25.82 / UTEX 2576): rnc1 (Q8Z023), rnc2 (Q8YPT4)
- Oceanobacillus iheyensis (strain DSM 14371 / CIP 107618 / JCM 11309 / KCTC 3954 / HTE831): rnc (Q8ER05)
- Oenococcus oeni (strain ATCC BAA-331 / PSU-1): rnc (Q04GL2)
- Oleidesulfovibrio alaskensis (strain ATCC BAA-1058 / DSM 17464 / G20) (Desulfovibrio alaskensis): rnc (Q310Z1)
- Onion yellows phytoplasma (strain OY-M): rnc (Q6YPW7)
- Pantoea ananatis (strain LMG 20103): rnc (D4GKM1)
- Pasteurella multocida (strain Pm70): rnc (P57805)
- Pectobacterium atrosepticum (strain SCRI 1043 / ATCC BAA-672) (Erwinia carotovora subsp. atroseptica): rnc (Q6D219)
- Pectobacterium carotovorum subsp. carotovorum (strain PC1): rnc (C6DC00)
- Pediococcus pentosaceus (strain ATCC 25745 / CCUG 21536 / LMG 10740 / 183-1w): rnc (Q03FX0)
- Pelagibacter ubique (strain HTCC1062): rnc (Q4FLS9)
- Pelotomaculum thermopropionicum (strain DSM 13744 / JCM 10971 / SI): rnc (A5D1H6)
- Phenylobacterium zucineum (strain HLK1): rnc (B4RCU4)
- Phocaeicola vulgatus (strain ATCC 8482 / DSM 1447 / JCM 5826 / CCUG 4940 / NBRC 14291 / NCTC 11154) (Bacteroides vulgatus): rnc (A6KZ76)
- Photobacterium profundum (strain SS9): rnc (Q6LMS2)
- Photorhabdus laumondii subsp. laumondii (strain DSM 15139 / CIP 105565 / TT01) (Photorhabdus luminescens subsp. laumondii): rnc (Q7N1X5)
- Phytoplasma mali (strain AT): rnc (B3R075)
- Prochlorococcus marinus (strain SARG / CCMP1375 / SS120): rnc (G3XCR8)
- Proteus mirabilis (strain HI4320): rnc (B4F047)
- Protochlamydia amoebophila (strain UWE25): rnc (Q6MEK1)
- Pseudoalteromonas translucida (strain TAC 125): rnc (Q3IDL2)
- Pseudomonas aeruginosa (strain ATCC 15692 / DSM 22644 / CIP 104116 / JCM 14847 / LMG 12228 / 1C / PRS 101 / PAO1): rnc (Q9XCX9)
- Pseudomonas aeruginosa (strain LESB58): rnc (B7UYX2)
- Pseudomonas aeruginosa (strain UCBPP-PA14): rnc (Q02HS2)
- Pseudomonas entomophila (strain DSM 28517 / CCUG 61470 / CECT 7985 / L48): rnc (Q1I5V8)
- Pseudomonas fluorescens (strain ATCC BAA-477 / NRRL B-23932 / Pf-5): rnc (Q4KHT1)
- Pseudomonas fluorescens (strain Pf0-1): rnc (Q3KHL9)
- Pseudomonas fluorescens (strain SBW25): rnc (C3K6Y7)
- Pseudomonas paraeruginosa (strain DSM 24068 / PA7) (Pseudomonas aeruginosa (strain PA7)): rnc (A6VAK6)
- Pseudomonas putida (strain ATCC 47054 / DSM 6125 / CFBP 8728 / NCIMB 11950 / KT2440): rnc (Q88MY5)
- Pseudomonas putida (strain ATCC 700007 / DSM 6899 / JCM 31910 / BCRC 17059 / LMG 24140 / F1): rnc (A5W8F2)
- Pseudomonas putida (strain GB-1): rnc (B0KV27)
- Pseudomonas putida (strain W619): rnc (B1J4E0)
- Pseudomonas savastanoi pv. phaseolicola (strain 1448A / Race 6) (Pseudomonas syringae pv. phaseolicola (strain 1448A / Race 6)): rnc (Q48EV3)
- Pseudomonas syringae pv. syringae (strain B728a): rnc (Q4ZPE1)
- Pseudomonas syringae pv. tomato (strain ATCC BAA-871 / DC3000): rnc (Q87XG1)
- Pseudothermotoga lettingae (strain ATCC BAA-301 / DSM 14385 / NBRC 107922 / TMO) (Thermotoga lettingae): rnc (A8F397)
- Psychrobacter arcticus (strain DSM 17307 / VKM B-2377 / 273-4): rnc (Q4FUV6)
- Psychromonas ingrahamii (strain DSM 17664 / CCUG 51855 / 37): rnc (A1SSM8)
- Ralstonia nicotianae (strain ATCC BAA-1114 / GMI1000) (Ralstonia solanacearum): rnc (Q8Y0I1)
- Ralstonia pickettii (strain 12J): rnc (B2U981)
- Rhizobium etli (strain ATCC 51251 / DSM 11541 / JCM 21823 / NBRC 15573 / CFN 42): rnc (Q2KAE3)
- Rhizobium etli (strain CIAT 652): rnc (B3PUN8)
- Rhizobium johnstonii (strain DSM 114642 / LMG 32736 / 3841) (Rhizobium leguminosarum bv. viciae): rnc (Q1MJ54)
- Rhizobium leguminosarum bv. trifolii (strain WSM2304): rnc (B5ZW73)
- Rhizobium meliloti (strain 1021) (Ensifer meliloti) (Sinorhizobium meliloti): rnc (Q92R47)
- Rhizobium rhizogenes (strain K84 / ATCC BAA-868) (Agrobacterium radiobacter): rnc (B9JC73)
- Rhodobacter capsulatus (Rhodopseudomonas capsulata): rnc (Q52698)
- Rhodopirellula baltica (strain DSM 10527 / NCIMB 13988 / SH1): rnc (Q7UGZ7)
- Rhodopseudomonas palustris (strain ATCC BAA-98 / CGA009): rnc (Q6N6C1)
- Rickettsia africae (strain ESF-5): rnc (C3PMF3)
- Rickettsia akari (strain Hartford): rnc (A8GM79)
- Rickettsia bellii (strain OSU 85-389): rnc (A8GYE2)
- Rickettsia bellii (strain RML369-C): rnc (Q1RHA2)
- Rickettsia canadensis (strain McKiel): rnc (A8EXI3)
- Rickettsia conorii (strain ATCC VR-613 / Malish 7): rnc (Q92JB0)
- Rickettsia felis (strain ATCC VR-1525 / URRWXCal2) (Rickettsia azadi): rnc (Q4UKA8)
- Rickettsia massiliae (strain Mtu5): rnc (A8F0M2)
- Rickettsia peacockii (strain Rustic): rnc (C4K1R3)
- Rickettsia prowazekii (strain Madrid E): rnc (Q9ZE31)
- Rickettsia rickettsii (strain Iowa): rnc (B0BW84)
- Rickettsia rickettsii (strain Sheila Smith): rnc (A8GQT8)
- Rickettsia typhi (strain ATCC VR-144 / Wilmington): rnc (Q68XY5)
- Roseburia hominis (strain DSM 16839 / JCM 17582 / NCIMB 14029 / A2-183): rnc (G2SYN4)
- Roseiflexus castenholzii (strain DSM 13941 / HLO8): rnc (A7NGC5)
- Roseiflexus sp. (strain RS-1): rnc (A5V230)
- Roseobacter denitrificans (strain ATCC 33942 / OCh 114) (Erythrobacter sp. (strain OCh 114)) (Roseobacter denitrificans): rnc (Q16AI6)
- Ruegeria pomeroyi (strain ATCC 700808 / DSM 15171 / DSS-3) (Silicibacter pomeroyi): rnc (Q5LNK5)
- Saccharomyces cerevisiae (strain ATCC 204508 / S288c) (Baker's yeast): RNT1 (Q02555)
- Salmonella choleraesuis (strain SC-B67): rnc (Q57LD0)
- Salmonella enteritidis PT4 (strain P125109): rnc (B5QTU8)
- Salmonella gallinarum (strain 287/91 / NCTC 13346): rnc (B5RD49)
- Salmonella paratyphi A (strain AKU_12601): rnc (B5BAT0)
- Salmonella paratyphi A (strain ATCC 9150 / SARB42): rnc (Q5PIG5)
- Salmonella typhi: rnc (Q8Z4K4)
- Salmonella typhimurium (strain LT2 / SGSC1412 / ATCC 700720): rnc (Q56056)
- Schizosaccharomyces pombe (strain 972 / ATCC 24843) (Fission yeast): pac1 (P22192)
- Serratia proteamaculans (strain 568): rnc (A8GI25)
- Shewanella amazonensis (strain ATCC BAA-1098 / SB2B): rnc (A1S3Y1)
- Shewanella baltica (strain OS155 / ATCC BAA-1091): rnc (A3D1V6)
- Shewanella baltica (strain OS185): rnc (A6WKQ7)
- Shewanella baltica (strain OS195): rnc (A9L5N6)
- Shewanella baltica (strain OS223): rnc (B8EBQ2)
- Shewanella denitrificans (strain OS217 / ATCC BAA-1090 / DSM 15013): rnc (Q12KI1)
- Shewanella frigidimarina (strain NCIMB 400): rnc (Q07YZ6)
- Shewanella halifaxensis (strain HAW-EB4): rnc (B0TIV7)
- Shewanella loihica (strain ATCC BAA-1088 / PV-4): rnc (A3QBS7)
- Shewanella oneidensis (strain ATCC 700550 / JCM 31522 / CIP 106686 / LMG 19005 / NCIMB 14063 / MR-1): rnc (Q8EH81)
- Shewanella pealeana (strain ATCC 700345 / ANG-SQ1): rnc (A8H1C7)
- Shewanella piezotolerans (strain WP3 / JCM 13877): rnc (B8CQJ5)
- Shewanella putrefaciens (strain CN-32 / ATCC BAA-453): rnc (A4Y4K4)
- Shewanella sediminis (strain HAW-EB3): rnc (A8FSD6)
- Shewanella sp. (strain ANA-3): rnc (A0KZN2)
- Shewanella sp. (strain MR-4): rnc (Q0HG98)
- Shewanella sp. (strain MR-7): rnc (Q0HSJ1)
- Shewanella sp. (strain W3-18-1): rnc (A1RMC7)
- Shewanella woodyi (strain ATCC 51908 / MS32): rnc (B1KI57)
- Shigella boydii serotype 18 (strain CDC 3083-94 / BS512): rnc (B2TXY0)
- Shigella boydii serotype 4 (strain Sb227): rnc (Q31XS0)
- Shigella dysenteriae serotype 1 (strain Sd197): rnc (Q32CV4)
- Shigella flexneri: rnc (P0A7Y3)
- Shigella flexneri serotype 5b (strain 8401): rnc (Q0T1T8)
- Shigella sonnei (strain Ss046): rnc (Q3YYU9)
- Shouchella clausii (strain KSM-K16) (Alkalihalobacillus clausii): rnc (Q5WFM6)
- Sinorhizobium fredii (strain NBRC 101917 / NGR234): rnc (C3M8S4)
- Sinorhizobium medicae (strain WSM419) (Ensifer medicae): rnc (A6U7A8)
- Sodalis glossinidius (strain morsitans): rnc (Q2NS13)
- Solibacter usitatus (strain Ellin6076): rnc (Q027L3)
- Sphingopyxis alaskensis (strain DSM 13593 / LMG 18877 / RB2256) (Sphingomonas alaskensis): rnc (Q1GTU3)
- Spiroplasma citri: rnc (Q53844)
- Staphylococcus aureus (strain COL): rnc (Q5HGJ9)
- Staphylococcus aureus (strain JH1): rnc (A6U152)
- Staphylococcus aureus (strain JH9): rnc (A5ISB8)
- Staphylococcus aureus (strain MRSA252): rnc (Q6GHK2)
- Staphylococcus aureus (strain MSSA476): rnc (Q6G9Y0)
- Staphylococcus aureus (strain MW2): rnc (P66669)
- Staphylococcus aureus (strain Mu3 / ATCC 700698): rnc (A7X1J9)
- Staphylococcus aureus (strain Mu50 / ATCC 700699): rnc (Q931T1)
- Staphylococcus aureus (strain N315): rnc (P66668)
- Staphylococcus aureus (strain NCTC 8325 / PS 47): rnc (Q2FZ50)
- Staphylococcus aureus (strain Newman): rnc (A6QGD3)
- Staphylococcus aureus (strain USA300 / TCH1516): rnc (A8Z3R9)
- Staphylococcus aureus (strain USA300): rnc (Q2FHK5)
- Staphylococcus aureus (strain bovine RF122 / ET3-1): rnc (Q2YXI3)
- Staphylococcus carnosus (strain TM300): rnc (B9DPJ2)
- Staphylococcus epidermidis (strain ATCC 12228 / FDA PCI 1200): rnc (Q8CPI1)
- Staphylococcus epidermidis (strain ATCC 35984 / DSM 28319 / BCRC 17069 / CCUG 31568 / BM 3577 / RP62A): rnc (Q5HPV8)
- Staphylococcus haemolyticus (strain JCSC1435): rnc (Q4L5T5)
- Staphylococcus saprophyticus subsp. saprophyticus (strain ATCC 15305 / DSM 20229 / NCIMB 8711 / NCTC 7292 / S-41): rnc (Q49X17)
- Streptococcus agalactiae serotype III (strain NEM316): rnc (Q8E680)
- Streptococcus agalactiae serotype Ia (strain ATCC 27591 / A909 / CDC SS700): rnc (Q3K1Y2)
- Streptococcus agalactiae serotype V (strain ATCC BAA-611 / 2603 V/R): rnc (Q8E0K7)
- Streptococcus equi subsp. equi (strain 4047): rnc (C0M8Y3)
- Streptococcus equi subsp. zooepidemicus (strain H70): rnc (C0MCR4)
- Streptococcus gordonii (strain Challis / ATCC 35105 / BCRC 15272 / CH1 / DL1 / V288): rnc (A8AWC2)
- Streptococcus mutans serotype c (strain ATCC 700610 / UA159): rnc (Q8DT66)
- Streptococcus pneumoniae (strain 70585): rnc (C1C7M6)
- Streptococcus pneumoniae (strain ATCC 700669 / Spain 23F-1): rnc (B8ZJR8)
- Streptococcus pneumoniae (strain ATCC BAA-255 / R6): rnc (Q8DPJ8)
- Streptococcus pneumoniae (strain CGSP14): rnc (B2IPN5)
- Streptococcus pneumoniae (strain Hungary19A-6): rnc (B1IC43)
- Streptococcus pneumoniae (strain JJA): rnc (C1CEK4)
- Streptococcus pneumoniae (strain P1031): rnc (C1CKY7)
- Streptococcus pneumoniae (strain Taiwan19F-14): rnc (C1CR56)
- Streptococcus pneumoniae serotype 19F (strain G54): rnc (B5E4Y2)
- Streptococcus pneumoniae serotype 2 (strain D39 / NCTC 7466): rnc (Q04K72)
- Streptococcus pneumoniae serotype 4 (strain ATCC BAA-334 / TIGR4): rnc (Q97QG6)
- Streptococcus pyogenes serotype M1: rnc (P66670)
- Streptococcus pyogenes serotype M12 (strain MGAS2096): rnc (Q1JCZ9)
- Streptococcus pyogenes serotype M12 (strain MGAS9429): rnc (Q1JMX4)
- Streptococcus pyogenes serotype M18 (strain MGAS8232): rnc (P66672)
- Streptococcus pyogenes serotype M2 (strain MGAS10270): rnc (Q1JI19)
- Streptococcus pyogenes serotype M28 (strain MGAS6180): rnc (Q48UR6)
- Streptococcus pyogenes serotype M3 (strain ATCC BAA-595 / MGAS315): rnc (P0DF14)
- Streptococcus pyogenes serotype M3 (strain SSI-1): rnc (P0DF15)
- Streptococcus pyogenes serotype M4 (strain MGAS10750): rnc (Q1J7V3)
- Streptococcus pyogenes serotype M49 (strain NZ131): rnc (B5XKB7)
- Streptococcus pyogenes serotype M5 (strain Manfredo): rnc (A2RFW8)
- Streptococcus pyogenes serotype M6 (strain ATCC BAA-946 / MGAS10394): rnc (Q5XDA6)
- Streptococcus sanguinis (strain SK36): rnc (A3CP46)
- Streptococcus thermophilus (strain ATCC BAA-250 / LMG 18311): rnc (Q5M3S3)
- Streptococcus thermophilus (strain ATCC BAA-491 / LMD-9): rnc (Q03K17)
- Streptococcus thermophilus (strain CNRZ 1066): rnc (Q5LZ68)
- Streptococcus uberis (strain ATCC BAA-854 / 0140J): rnc (B9DRH1)
- Streptomyces avermitilis (strain ATCC 31267 / DSM 46492 / JCM 5070 / NBRC 14893 / NCIMB 12804 / NRRL 8165 / MA-4680): rnc (Q82JT9)
- Streptomyces coelicolor (strain ATCC BAA-471 / A3(2) / M145): rnc (Q9ZBQ7)
- Sulfurovum sp. (strain NBC37-1): rnc (A6QCJ0)
- Symbiobacterium thermophilum (strain DSM 24528 / JCM 14929 / IAM 14863 / T): rnc (Q67PF5)
- Synechocystis sp. (strain ATCC 27184 / PCC 6803 / Kazusa): rnc1 (P74368), rnc2 (Q55637)
- Syntrophobacter fumaroxidans (strain DSM 10017 / MPOB): rnc (A0LGM1)
- Syntrophomonas wolfei subsp. wolfei (strain DSM 2245B / Goettingen): rnc (Q0AYW0)
- Syntrophotalea carbinolica (strain DSM 2380 / NBRC 103641 / GraBd1) (Pelobacter carbinolicus): rnc (Q3A4Q8)
- Thermobifida fusca (strain YX): rnc (Q47S78)
- Thermotoga maritima (strain ATCC 43589 / DSM 3109 / JCM 10099 / NBRC 100826 / MSB8): rnc (Q9X0I6)
- Thermotoga neapolitana (strain ATCC 49049 / DSM 4359 / NBRC 107923 / NS-E): rnc (B9K9K8)
- Thermotoga petrophila (strain ATCC BAA-488 / DSM 13995 / JCM 10881 / RKU-1): rnc (A5IN74)
- Thermotoga sp. (strain RQ2): rnc (B1LCY9)
- Thiobacillus denitrificans (strain ATCC 25259 / T1): rnc (Q3SH50)
- Treponema denticola (strain ATCC 35405 / DSM 14222 / CIP 103919 / JCM 8153 / KCTC 15104): rnc (Q73NX5)
- Treponema pallidum (strain DSM 117211 / Nichols): rnc (O83787)
- Treponema pallidum subsp. pallidum (strain SS14): rnc (B2S448)
- Treponema succinifaciens (strain ATCC 33096 / DSM 2489 / 6091): rnc (F2NV13)
- Tropheryma whipplei (strain TW08/27) (Whipple's bacillus): rnc (Q83I82)
- Tropheryma whipplei (strain Twist) (Whipple's bacillus): rnc (Q83FY2)
- Ureaplasma parvum serovar 3 (strain ATCC 700970): rnc (Q9PQT8)
- Variovorax paradoxus (strain S110): rnc (C5CSF5)
- Verminephrobacter eiseniae (strain EF01-2): rnc (A1WMW1)
- Vibrio atlanticus (strain LGP32) (Vibrio splendidus (strain Mel32)): rnc (B7VK79)
- Vibrio campbellii (strain ATCC BAA-1116): rnc (A7MZA8)
- Vibrio cholerae serotype O1 (strain ATCC 39315 / El Tor Inaba N16961): rnc (Q9KPB2)
- Vibrio cholerae serotype O1 (strain ATCC 39541 / Classical Ogawa 395 / O395): rnc (A5F5H8)
- Vibrio cholerae serotype O1 (strain M66-2): rnc (C3LR04)
- Vibrio parahaemolyticus serotype O3:K6 (strain RIMD 2210633): rnc (Q87LN9)
- Vibrio vulnificus (strain CMCP6): rnc (Q8DC76)
- Vibrio vulnificus (strain YJ016): rnc (Q7MHN8)
- Wigglesworthia glossinidia brevipalpis: rnc (Q8D305)
- Wolbachia pipientis subsp. Culex pipiens (strain wPip): rnc (B3CMS0)
- Wolbachia pipientis wMel: rnc (Q73FT3)
- Wolbachia sp. subsp. Brugia malayi (strain TRS): rnc (Q5GTI3)
- Wolbachia sp. subsp. Drosophila simulans (strain wRi): rnc (C0R4Q8)
- Wolinella succinogenes (strain ATCC 29543 / DSM 1740 / CCUG 13145 / JCM 31913 / LMG 7466 / NCTC 11488 / FDC 602W) (Vibrio succinogenes): rnc (Q7M840)
- Xanthomonas campestris pv. campestris (strain 8004): rnc (Q4USF7)
- Xanthomonas campestris pv. campestris (strain ATCC 33913 / DSM 3586 / NCPPB 528 / LMG 568 / P 25): rnc (Q8PB52)
- Xanthomonas citri pv. citri (strain 306): rnc (Q8PMV0)
- Xanthomonas euvesicatoria pv. vesicatoria (strain 85-10) (Xanthomonas campestris pv. vesicatoria): rnc (Q3BVV6)
- Xanthomonas oryzae pv. oryzae (strain KACC10331 / KXO85): rnc (Q5H1R2)
- Xenopus laevis (African clawed frog): dicer1.L (A0A974H8H3), dicer1.S (A0A8J1LLF7)
- Xenopus tropicalis (Western clawed frog) (Silurana tropicalis): dicer1 (B3DLA6)
- Xylella fastidiosa (strain 9a5c): rnc (Q9PB98)
- Xylella fastidiosa (strain M12): rnc (B0U3D8)
- Xylella fastidiosa (strain M23): rnc (B2I604)
- Xylella fastidiosa (strain Temecula1 / ATCC 700964): rnc (Q87C06)
- Yersinia enterocolitica serotype O:8 / biotype 1B (strain NCTC 13174 / 8081): rnc (A1JKK3)
- Yersinia pestis: rnc (Q8ZD72)
- Yersinia pestis (strain Pestoides F): rnc (A4TKX8)
- Yersinia pestis bv. Antiqua (strain Angola): rnc (A9R402)
- Yersinia pestis bv. Antiqua (strain Antiqua): rnc (Q1C555)
- Yersinia pestis bv. Antiqua (strain Nepal516): rnc (Q1CKE4)
- Yersinia pseudotuberculosis serotype I (strain IP32953): rnc (Q667V1)
- Yersinia pseudotuberculosis serotype O:1b (strain IP 31758): rnc (A7FFT9)
- Zunongwangia profunda (strain DSM 18752 / CCTCC AB 206139 / SM-A87) (Wangia profunda): rnc (D5BDP9)
- Zymomonas mobilis subsp. mobilis (strain ATCC 31821 / ZM4 / CP4): rnc (Q9Z5U2)
